TRNA-queuosine biosynthesis in Legionella pneumophila (strain Corby)

Class: tRNA modification

Member: S-adenosylmethionine:tRNA ribosyltransferase-isomerase, gene queA (LPC_1487), UniProt A5IDI6, EC 2.4.99.17
  7-aminomethyl-7-carbaguanosine(34) in tRNA + S-adenosyl-L-methionine = epoxyqueuosine(34) in tRNA + adenine + L-methionine + 2 H(+) [RHEA:32155]
  Location: Cytoplasm
  Evidence for the pathway: by sequence model
Member: NADPH-dependent 7-cyano-7-deazaguanine reductase, gene queF (LPC_2678), UniProt A5IGU1, EC 1.7.1.13
  7-aminomethyl-7-carbaguanine + 2 NADP(+) = 7-cyano-7-carbaguanine + 2 NADPH + 3 H(+) [RHEA:13409]
  Location: Cytoplasm
  Function: Catalyzes the NADPH-dependent reduction of 7-cyano-7-deazaguanine (preQ0) to 7-aminomethyl-7-deazaguanine (preQ1).
  Evidence for the pathway: by sequence model
